4-hydroxymandelate degradation (4-HYDROXYMANDELATE-DEGRADATION-PWY)

Organism: Pseudomonas aeruginosa PAO1
Source: PAMDB

Proteins
p-hydroxybenzoate hydroxylase (pobA, PA0247); benzoylformate decarboxylase (mdlC, PA4901)

Metabolites
Hydrogen ion; Water; NADH; NADPH; NAD+; Oxygen; NADP+; Carbon dioxide; protocatechuate; 4-hydroxybenzoate; 4-hydroxybenzaldehyde; (S)-4-hydroxymandelate; (R)-4-hydroxymandelate; 2-(4-hydroxyphenyl)-2-oxoacetate